Organism: Homo sapiens

Ligands in cell-cell communication lists:
- Pyruvic acid: listed by MEBOCOST; metabolite transporter

Receptor: SLC16A11
Protein name: Monocarboxylate transporter 11